Organism: Homo sapiens

Regulation collected from pathway and interaction resources:
1. CREB1 (Cyclic AMP-responsive element-binding protein 1) activates [this gene product] [SPIKE; PMID 20864035]
2. RPS6KB1 (Ribosomal protein S6 kinase beta-1) acts on [this gene product] [PhosphoSite, iPTMnet; PMID 17018862]
3. AR (Androgen receptor) regulates transcription of [this gene product] [HTRIdb; PMID 20610535]
4. FOXP3 (Forkhead box protein P3) regulates transcription of [this gene product] [HTRIdb; PMID 20554955]
5. PAX5 (Paired box protein Pax-5) induces transcription of [this gene product] [NTNU.Curated; PMID 22858985]
6. hsa-miR-150 targets the mRNA of [this gene product] [miRTarBase; PMID 33447883]
7. Phosphorylation at Ser521 by RPS6KB1 [PhosphoSite]
8. Binding partners, no direction known: BATF3 [HINT, HuRI, IntAct; PMID 33961781, 23661758, 32296183]; FOSL2 [HINT, HuRI, IntAct; PMID 33961781, 32296183]; MAFF [IntAct, Lit-BM-17; PMID 23661758, 26186194]; MAFG [HINT, HuRI, IntAct; PMID 33961781, 23661758, 32296183]; MAFK [HINT, HPRD, HuRI, IntAct; PMID 33961781, 8887638, 32296183]; PATZ1 [BioGRID, HINT, HPRD; PMID 10669750, 33961781]; TULP3 [HINT, HuRI, IntAct; PMID 33961781, 32296183]; ZBTB24 [HINT, HuRI, IntAct; PMID 33961781, 32296183]; ZBTB34 [HINT, HuRI, IntAct; PMID 33961781, 32296183]

Intercellular roles and location: intracellular

Target: BACH2
Identifier: Q9BYV9
Protein name: Transcription regulator protein BACH2